Organism: Escherichia coli K-12 MG1655
EC: 2.7.1.-
General function: transcription, DNA-templated
Specific function: Could be involved in the regulation of the transcription of the FRV operon.

Gene Ontology
Function: DNA binding; kinase activity; regulation of transcription, DNA-templated; transcription, DNA-templated; transporter activity

Protein: Putative frv operon regulatory protein (frvR, b3897, UniProt P32152)